Relations of Homo sapiens TRIM59 in Comparative Toxicogenomics Database, through Pathway Commons
This database curates links between chemicals and genes. Its gene-to-gene pairs are inferred by rule, often only because both genes are linked to the same chemical, so the cited papers may not show a direct effect.

TRIM59 has its expression controlled by NOG [PMID 27188386].
TRIM59 is affected by (-)-epigallocatechin 3-gallate [PMID 22079256]; 3,4-dichloroaniline [PMID 24172598]; CGP 52608 [PMID 28238834]; Enterolactone [PMID 19167446]; Resveratrol [PMID 19167446]; aflatoxin B1 [PMID 27153756]; all-trans-retinoic acid [PMID 21934132]; aristolochic acid A [PMID 33212167]; benzo[a]pyrene [PMID 27901495]; benzo[a]pyrene diol epoxide I [PMID 20382639]; bisphenol A [PMID 25181051, 29275510, 34947998]; calcitriol [PMID 21592394]; cannabidiol [PMID 33244087]; chromium(6+) [PMID 28472532, 30690063]; copper(II) oxide [PMID 22077320]; coumestrol [PMID 19167446]; diazinon [PMID 22964155]; diuron [PMID 24172598]; dorsomorphin [PMID 27188386]; geldanamycin [PMID 26705709]; hydroquinone [PMID 23416264]; methylmercury chloride [PMID 26272509]; ozone [PMID 35430440]; potassium chromate [PMID 22079256, 22714537]; quercetin [PMID 21632981].
TRIM59 is affected by sodium arsenite [PMID 29301061]; succimer [PMID 26378955]; sunitinib [PMID 31533062]; testosterone [PMID 21592394]; thimerosal [PMID 27188386]; trichostatin A [PMID 24935251, 26272509, 27188386]; urethane [PMID 28818685]; valproic acid [PMID 29154799]; vorinostat [PMID 27188386].
TRIM59 is in a complex with RORA.